Cysteine-S-conjugate beta-lyase (gene METC, UniProt Q64HC5, HMDBP13439); also called C-S lyase, Cystathionine beta-lyase, CBL

Organism: Corynebacterium striatum
EC: 4.4.1.13
Specific function: Catalyzes the cleavage of the cysteine-S bond in various cysteine-S-conjugates (PubMed:17191898, PubMed:18515361). Cleaves L-cystathionine, as well as S-substituted cysteine conjugates S-benzyl-L-cysteine and S-ethyl-L-cysteine (PubMed:17191898). Releases four human body odoriferous sulfanylalkanols: 3-methyl-3-sulfanylhexan-1-ol (3M3SH), 3-sulfanylhexan-1-ol, 2-methyl-3-sulfanylbutan-1-ol and 3-sulfanylpentan-1-ol; the release is obtained after the sequential hydrolysis of the Cys-Gly bond of the odorless Cys-Gly-S-conjugate precursors by the dipeptidase TpdA, then the cleavage of the resulting Cys-S-conjugates by MetC (PubMed:17191898, PubMed:18515361).
Domains: Aminotran_1_2 (PF00155)

Associated metabolites:
Ethanethiol; S-Ethyl-L-cysteine

Gene Ontology:
Biological process: biosynthetic process
Molecular function: pyridoxal phosphate binding; transaminase activity; cysteine-S-conjugate beta-lyase activity; cystathionine beta-lyase activity

References:
PMID 17191898, PMID 18515361